Autophagy (macroautophagy)
Signalling relations curated in SPIKE. Organism: Homo sapiens.

Upstream: Autophagosome activates (+) Autophagy [Kim 2000, PMID 10966461]
Upstream: LC3-PE activates (+) Autophagy [Kabeya 2000, PMID 11060023]
Upstream: Class III PI3K activates (+) Autophagy by indirect [Pattingre 2008, PMID 17928127] [Petiot 2000, PMID 10625637] [Tassa 2003, PMID 12967324]
Upstream: mTORC1 inhibits (-) Autophagy by indirect [Pattingre 2008, PMID 17928127] [Sarbassov 2005, PMID 16226444]
Upstream: DAPK3 activates (+) Autophagy by indirect [Shani 2004, PMID 15367680]
Upstream: DAPK2 activates (+) Autophagy by indirect [Inbal 2002, PMID 11980920]
Upstream: ATG9A activates (+) Autophagy by indirect [Yamada 2005, PMID 15755735]